keto-L-sorbose (cpd35301) in ModelSEED biochemistry

formula C6H12O6, charge 0, mass 180.157; SMILES O=C(CO)[C@@H](O)[C@H](O)[C@@H](O)CO; InChIKey BJHIKXHVCXFQLS-OTWZMJIISA-N

Synonyms: (3S,4R,5S)-1,3,4,5,6-pentahydroxyhexan-2-one

MetaCyc CPD-15616; ChEBI 13172

Formed in:
- NADP + Sorbitol <=> NADPH + H+ + keto-L-sorbose (rxn42022, EC 1.1.1.289)
- Sorbitol + Acceptor <=> Donor-H2 + keto-L-sorbose (rxn44077, EC 1.1.99.21)
- NAD + L-Iditol <=> NADH + H+ + keto-L-sorbose (rxn45429)
- Sorbitol + Sulfur-Acceptors <=> 2 H+ + Donor-H2 + keto-L-sorbose (rxn49404)
- keto-L-tagatose <=> keto-L-sorbose (rxn55125)
- NAD + Sorbitol <=> NADH + H+ + keto-L-sorbose (rxn60112)
Consumed in:
- O2 + keto-L-sorbose => H2O2 + 5-Dehydro-D-fructose (rxn40844, EC 1.1.3.11)
- NADP + keto-L-sorbose <=> NADPH + H+ + 5-Dehydro-D-fructose (rxn41559, EC 1.1.1.123)
- Acceptor + keto-L-sorbose <=> L-Sorbosone + Donor-H2 (rxn42587, EC 1.1.99.32)
- keto-L-sorbose <=> L-Sorbose (rxn45690)
- H+ [inside] + PTSH-PHOSPHORYLATED [inside] + keto-L-sorbose [outside] <=> L-Sorbose 1P [inside] + Protein-Histidines [inside] (rxn47704)
- Acceptor + keto-L-sorbose <=> 5-Dehydro-D-fructose + Donor-H2 (rxn48454, EC 1.1.99.12)
- Sulfur-Acceptors + keto-L-sorbose <=> 2 H+ + 5-Dehydro-D-fructose + Donor-H2 (rxn48925)
- keto-L-sorbose [outside] + N(pros)-phospho-L-histidyl-[protein] [inside] <=> L-Sorbose 1P [inside] + L-histidyl-[protein] [inside] (rxn52784)